sodium arsenite (part 9 of 23)
Mus musculus, Comparative Toxicogenomics Database, MeSH C017947

- [Diethylstilbestrol co-treated with sodium arsenite] results in increased expression of IGF2 mRNA (PMID 19665456)
- [sodium arsenite results in increased abundance of arsenite] which results in decreased expression of IGF2 mRNA (PMID 35090851)
- [Folic Acid co-treated with sodium arsenite] results in increased methylation of IGF2R mRNA (PMID 22959928)
- [Diethylstilbestrol co-treated with sodium arsenite] results in increased expression of IGFBP1 mRNA (PMID 19665456)
- [sodium arsenite co-treated with Tetradecanoylphorbol Acetate] results in increased expression of IGFBP1 mRNA (PMID 16368122)
- [sodium arsenite co-treated with Tetradecanoylphorbol Acetate] results in increased expression of IGFBP3 mRNA (PMID 16368122)
- [sodium arsenate co-treated with sodium arsenite co-treated with monomethylarsonic acid co-treated with Cacodylic Acid] results in increased expression of IGHA mRNA (PMID 34876320)
- [sodium arsenate co-treated with sodium arsenite co-treated with monomethylarsonic acid co-treated with Cacodylic Acid] results in increased expression of IGHD mRNA (PMID 34876320)
- [sodium arsenate co-treated with sodium arsenite co-treated with monomethylarsonic acid co-treated with Cacodylic Acid] results in increased expression of IGHG2B mRNA (PMID 34876320)
- [sodium arsenate co-treated with sodium arsenite co-treated with monomethylarsonic acid co-treated with Cacodylic Acid] results in increased expression of IGHG2C mRNA (PMID 34876320)
- [sodium arsenate co-treated with sodium arsenite co-treated with monomethylarsonic acid co-treated with Cacodylic Acid] results in increased expression of IGHM mRNA (PMID 34876320)
- [sodium arsenate co-treated with sodium arsenite co-treated with monomethylarsonic acid co-treated with Cacodylic Acid] results in increased expression of IGHV10-1 mRNA (PMID 34876320)
- [sodium arsenate co-treated with sodium arsenite co-treated with monomethylarsonic acid co-treated with Cacodylic Acid] results in increased expression of IGHV1-12 mRNA (PMID 34876320)
- [sodium arsenate co-treated with sodium arsenite co-treated with monomethylarsonic acid co-treated with Cacodylic Acid] results in increased expression of IGHV1-18 mRNA (PMID 34876320)
- [sodium arsenate co-treated with sodium arsenite co-treated with monomethylarsonic acid co-treated with Cacodylic Acid] results in increased expression of IGHV1-26 mRNA (PMID 34876320)
- [sodium arsenate co-treated with sodium arsenite co-treated with monomethylarsonic acid co-treated with Cacodylic Acid] results in increased expression of IGHV1-39 mRNA (PMID 34876320)
- [sodium arsenate co-treated with sodium arsenite co-treated with monomethylarsonic acid co-treated with Cacodylic Acid] results in increased expression of IGHV1-54 mRNA (PMID 34876320)
- [sodium arsenate co-treated with sodium arsenite co-treated with monomethylarsonic acid co-treated with Cacodylic Acid] results in decreased expression of IGHV1-58 mRNA (PMID 34876320)
- [sodium arsenate co-treated with sodium arsenite co-treated with monomethylarsonic acid co-treated with Cacodylic Acid] results in increased expression of IGHV1-59 mRNA (PMID 34876320)
- [sodium arsenate co-treated with sodium arsenite co-treated with monomethylarsonic acid co-treated with Cacodylic Acid] results in increased expression of IGHV1-64 mRNA (PMID 34876320)
- [sodium arsenate co-treated with sodium arsenite co-treated with monomethylarsonic acid co-treated with Cacodylic Acid] results in increased expression of IGHV1-72 mRNA (PMID 34876320)
- [sodium arsenate co-treated with sodium arsenite co-treated with monomethylarsonic acid co-treated with Cacodylic Acid] results in increased expression of IGHV1-75 mRNA (PMID 34876320)
- [sodium arsenate co-treated with sodium arsenite co-treated with monomethylarsonic acid co-treated with Cacodylic Acid] results in decreased expression of IGHV1-78 mRNA (PMID 34876320)
- [sodium arsenate co-treated with sodium arsenite co-treated with monomethylarsonic acid co-treated with Cacodylic Acid] results in increased expression of IGHV1-80 mRNA (PMID 34876320)
- [sodium arsenate co-treated with sodium arsenite co-treated with monomethylarsonic acid co-treated with Cacodylic Acid] affects the expression of IGHV1-81 mRNA (PMID 34876320)
- [sodium arsenate co-treated with sodium arsenite co-treated with monomethylarsonic acid co-treated with Cacodylic Acid] results in increased expression of IGHV2-9 mRNA (PMID 34876320)
- [sodium arsenate co-treated with sodium arsenite co-treated with monomethylarsonic acid co-treated with Cacodylic Acid] results in decreased expression of IGHV3-5 mRNA (PMID 34876320)
- [sodium arsenate co-treated with sodium arsenite co-treated with monomethylarsonic acid co-treated with Cacodylic Acid] results in increased expression of IGHV3-6 mRNA (PMID 34876320)
- [sodium arsenate co-treated with sodium arsenite co-treated with monomethylarsonic acid co-treated with Cacodylic Acid] results in increased expression of IGHV3-8 mRNA (PMID 34876320)
- [sodium arsenate co-treated with sodium arsenite co-treated with monomethylarsonic acid co-treated with Cacodylic Acid] results in decreased expression of IGHV4-1 mRNA (PMID 34876320)
- [sodium arsenate co-treated with sodium arsenite co-treated with monomethylarsonic acid co-treated with Cacodylic Acid] results in increased expression of IGHV5-17 mRNA (PMID 34876320)
- [sodium arsenate co-treated with sodium arsenite co-treated with monomethylarsonic acid co-treated with Cacodylic Acid] results in increased expression of IGHV5-9 mRNA (PMID 34876320)
- [sodium arsenate co-treated with sodium arsenite co-treated with monomethylarsonic acid co-treated with Cacodylic Acid] results in increased expression of IGHV5-9-1 mRNA (PMID 34876320)
- [sodium arsenate co-treated with sodium arsenite co-treated with monomethylarsonic acid co-treated with Cacodylic Acid] results in decreased expression of IGHV6-3 mRNA (PMID 34876320)
- [sodium arsenate co-treated with sodium arsenite co-treated with monomethylarsonic acid co-treated with Cacodylic Acid] results in increased expression of IGHV7-3 mRNA (PMID 34876320)
- [sodium arsenate co-treated with sodium arsenite co-treated with monomethylarsonic acid co-treated with Cacodylic Acid] results in increased expression of IGHV8-12 mRNA (PMID 34876320)
- [sodium arsenate co-treated with sodium arsenite co-treated with monomethylarsonic acid co-treated with Cacodylic Acid] results in increased expression of IGKV10-96 mRNA (PMID 34876320)
- [sodium arsenate co-treated with sodium arsenite co-treated with monomethylarsonic acid co-treated with Cacodylic Acid] results in increased expression of IGKV1-133 mRNA (PMID 34876320)
- [sodium arsenate co-treated with sodium arsenite co-treated with monomethylarsonic acid co-treated with Cacodylic Acid] results in increased expression of IGKV2-109 mRNA (PMID 34876320)
- [sodium arsenate co-treated with sodium arsenite co-treated with monomethylarsonic acid co-treated with Cacodylic Acid] results in increased expression of IGKV4-53 mRNA (PMID 34876320)
- [sodium arsenate co-treated with sodium arsenite co-treated with monomethylarsonic acid co-treated with Cacodylic Acid] results in increased expression of IGKV4-68 mRNA (PMID 34876320)
- [sodium arsenate co-treated with sodium arsenite co-treated with monomethylarsonic acid co-treated with Cacodylic Acid] results in increased expression of IGKV4-69 mRNA (PMID 34876320)
- [sodium arsenate co-treated with sodium arsenite co-treated with monomethylarsonic acid co-treated with Cacodylic Acid] results in increased expression of IGKV4-91 mRNA (PMID 34876320)
- [sodium arsenate co-treated with sodium arsenite co-treated with monomethylarsonic acid co-treated with Cacodylic Acid] results in increased expression of IGKV6-13 mRNA (PMID 34876320)
- [sodium arsenate co-treated with sodium arsenite co-treated with monomethylarsonic acid co-treated with Cacodylic Acid] results in decreased expression of IGKV6-14 mRNA (PMID 34876320)
- [sodium arsenate co-treated with sodium arsenite co-treated with monomethylarsonic acid co-treated with Cacodylic Acid] results in increased expression of IGKV6-17 mRNA (PMID 34876320)
- [sodium arsenate co-treated with sodium arsenite co-treated with monomethylarsonic acid co-treated with Cacodylic Acid] results in increased expression of IGKV6-20 mRNA (PMID 34876320)
- [sodium arsenate co-treated with sodium arsenite co-treated with monomethylarsonic acid co-treated with Cacodylic Acid] results in increased expression of IGLC2 mRNA (PMID 34876320)
- [TRP53 gene mutant form affects the susceptibility to sodium arsenite] which results in decreased phosphorylation of IKBKB protein (PMID 29944914)
- [sodium arsenate co-treated with sodium arsenite co-treated with monomethylarsonic acid co-treated with Cacodylic Acid] results in increased expression of IKZF1 mRNA (PMID 34876320)
- Cyclosporine promotes the reaction [sodium arsenite results in increased expression of IL10 mRNA] (PMID 36557995)
- Folic Acid inhibits the reaction [sodium arsenite results in decreased expression of IL10 protein] (PMID 39720976)
- [sodium arsenite results in increased abundance of Arsenic] which results in decreased expression of IL10 mRNA (PMID 30889423)
- [sodium arsenate co-treated with sodium arsenite co-treated with monomethylarsonic acid co-treated with Cacodylic Acid] results in increased expression of IL10RA mRNA (PMID 34876320)
- Cyclosporine promotes the reaction [sodium arsenite results in increased expression of IL12A mRNA] (PMID 38653026)
- mitoquinone inhibits the reaction [sodium arsenite results in increased expression of IL12A mRNA] (PMID 38653026)
- [sodium arsenite results in increased abundance of Arsenic] inhibits the reaction [Lipopolysaccharides results in increased expression of IL12B mRNA] (PMID 33049506)
- [sodium arsenite results in increased abundance of Arsenic] which results in increased expression of IL12B mRNA (PMID 30889423)
- zinc protoporphyrin promotes the reaction [[sodium arsenite results in increased abundance of Arsenic] inhibits the reaction [Lipopolysaccharides results in increased expression of IL12B mRNA]] (PMID 33049506)
- Cyclosporine promotes the reaction [sodium arsenite results in increased expression of IL13 mRNA] (PMID 38653026)
- [sodium arsenate co-treated with sodium arsenite co-treated with monomethylarsonic acid co-treated with Cacodylic Acid] results in increased expression of IL13RA2 mRNA (PMID 34876320)
- Curcumin inhibits the reaction [[sodium arsenite results in increased abundance of Arsenic] which results in decreased expression of IL17A mRNA] (PMID 39750044)
- [sodium arsenite results in increased abundance of Arsenic] which results in decreased expression of IL17A mRNA (PMID 39750044)
- Acetylcysteine inhibits the reaction [sodium arsenite results in increased expression of IL18 protein] (PMID 37295304)
- [Streptozocin co-treated with sodium arsenite] results in increased expression of IL18 protein (PMID 39675543)
- diacerein inhibits the reaction [[sodium arsenite co-treated with 9,10-Dimethyl-1,2-benzanthracene co-treated with Tetradecanoylphorbol Acetate] results in increased expression of IL1A protein] (PMID 35364107)
- diacerein inhibits the reaction [sodium arsenite results in increased expression of IL1A protein] (PMID 35364107)
- GSK-2816126 promotes the reaction [sodium arsenite results in increased expression of IL1A mRNA] (PMID 35364107)
- GSK-2816126 promotes the reaction [sodium arsenite results in increased expression of IL1A protein] (PMID 35364107)
- [sodium arsenite co-treated with 9,10-Dimethyl-1,2-benzanthracene co-treated with Tetradecanoylphorbol Acetate] results in increased expression of IL1A protein (PMID 35364107)
- sodium arsenite results in increased expression of and results in increased secretion of IL1A protein (PMID 35364107)
- 2-methyl-2H-pyrazole-3-carboxylic acid (2-methyl-4-o-tolylazophenyl)amide promotes the reaction [sodium arsenite promotes the reaction [deoxynivalenol results in increased expression of IL1B mRNA]] (PMID 35381244)
- 6-formylindolo(3,2-b)carbazole inhibits the reaction [sodium arsenite promotes the reaction [deoxynivalenol results in increased expression of IL1B mRNA]] (PMID 35381244)
- Acetylcysteine inhibits the reaction [sodium arsenite results in increased expression of IL1B protein] (PMID 37295304)
- Chlorogenic Acid inhibits the reaction [sodium arsenite results in increased expression of IL1B protein] (PMID 33242462)
- Curcumin inhibits the reaction [sodium arsenite results in increased expression of IL1B mRNA] (PMID 34272803)
- Cyclosporine promotes the reaction [sodium arsenite results in increased expression of IL1B mRNA] (PMID 36557995)
- epigallocatechin gallate inhibits the reaction [sodium arsenite results in increased expression of IL1B protein] (PMID 28365685)
- Folic Acid inhibits the reaction [sodium arsenite results in increased expression of IL1B protein] (PMID 39720976)
- GSK-2816126 promotes the reaction [sodium arsenite results in increased expression of IL1B mRNA] (PMID 35364107)
- GSK-2816126 promotes the reaction [sodium arsenite results in increased expression of IL1B protein] (PMID 35364107)
- Gur inhibits the reaction [sodium arsenite results in increased expression of IL1B protein] (PMID 19874834)
- Melatonin inhibits the reaction [sodium arsenite results in increased expression of IL1B protein] (PMID 29763682, 39096306)
- Plant Extracts inhibits the reaction [[sodium arsenite results in increased abundance of Arsenic Trioxide] which results in increased expression of IL1B protein] (PMID 32226249)
- protocatechuic acid inhibits the reaction [sodium arsenite results in increased expression of IL1B mRNA] (PMID 33497687)
- protocatechuic acid inhibits the reaction [sodium arsenite results in increased expression of IL1B protein] (PMID 33497687)
- SEMA4A protein promotes the reaction [sodium arsenite results in increased expression of IL1B protein] (PMID 33290778)
- sodium arsenite inhibits the reaction [anthrax toxin results in increased secretion of and results in increased cleavage of IL1B protein] (PMID 24337744)
- sodium arsenite inhibits the reaction [IL1B protein results in increased expression of NOS2 mRNA] (PMID 8903404)
- sodium arsenite inhibits the reaction [Nigericin results in increased cleavage of IL1B protein] (PMID 24337744)
- sodium arsenite promotes the reaction [deoxynivalenol results in increased expression of IL1B mRNA] (PMID 35381244)
- sodium arsenite promotes the reaction [KDM6A protein binds to IL1B 5' UTR] (PMID 35364107)
- [sodium arsenite results in increased abundance of Arsenic] inhibits the reaction [Lipopolysaccharides results in increased expression of IL1B mRNA] (PMID 33049506)
- [sodium arsenite results in increased abundance of Arsenic] inhibits the reaction [Lipopolysaccharides results in increased secretion of IL1B protein] (PMID 33049506)
- [[sodium arsenite results in increased abundance of Arsenic] which co-treated with Dietary Fats] results in increased expression of IL1B protein (PMID 31238026)
- [sodium arsenite results in increased abundance of Arsenic] which results in increased expression of IL1B protein (PMID 31238026, 32226249)
- [sodium arsenite results in increased abundance of Arsenic] which results in increased secretion of IL1B protein (PMID 30889423)
- sodium arsenite results in increased expression of and results in decreased secretion of IL1B protein (PMID 35364107)
- [Streptozocin co-treated with sodium arsenite] results in increased expression of IL1B protein (PMID 39675543)
- Melatonin inhibits the reaction [sodium arsenite results in decreased expression of IL2 protein] (PMID 39096306)
- mitoquinone inhibits the reaction [sodium arsenite results in increased expression of IL2 mRNA] (PMID 38653026)
- sodium arsenite inhibits the reaction [Amino Acids, Peptides, and Proteins results in increased expression of IL2 mRNA] (PMID 17009048)
- sodium arsenite inhibits the reaction [Amino Acids, Peptides, and Proteins results in increased secretion of IL2 protein] (PMID 17009048)
- [sodium arsenate co-treated with sodium arsenite co-treated with monomethylarsonic acid co-treated with Cacodylic Acid] results in increased expression of IL20RB mRNA (PMID 34876320)
- [sodium arsenate co-treated with sodium arsenite co-treated with monomethylarsonic acid co-treated with Cacodylic Acid] results in increased expression of IL21R mRNA (PMID 34876320)
- mitoquinone inhibits the reaction [sodium arsenite results in increased expression of IL22 mRNA] (PMID 38653026)
- [sodium arsenite results in increased abundance of Arsenic] which affects the expression of IL22 mRNA (PMID 30889423)
- [sodium arsenite results in increased abundance of Arsenic] which results in decreased expression of IL22 mRNA (PMID 33148380)
- [sodium arsenate co-treated with sodium arsenite co-treated with monomethylarsonic acid co-treated with Cacodylic Acid] results in increased expression of IL22RA2 mRNA (PMID 34876320)
- Cyclosporine promotes the reaction [sodium arsenite results in increased expression of IL23A mRNA] (PMID 38653026)
- mitoquinone inhibits the reaction [sodium arsenite results in increased expression of IL23A mRNA] (PMID 38653026)
- [sodium arsenite results in increased abundance of Arsenic] inhibits the reaction [Lipopolysaccharides results in increased expression of IL23A mRNA] (PMID 33049506)
- [sodium arsenite results in increased abundance of Arsenic] inhibits the reaction [Lipopolysaccharides results in increased secretion of IL23A protein] (PMID 33049506)
- [sodium arsenite results in increased abundance of Arsenic] which affects the expression of IL23A mRNA (PMID 30889423)
- zinc protoporphyrin inhibits the reaction [[sodium arsenite results in increased abundance of Arsenic] inhibits the reaction [Lipopolysaccharides results in increased expression of IL23A mRNA]] (PMID 33049506)
- zinc protoporphyrin inhibits the reaction [[sodium arsenite results in increased abundance of Arsenic] inhibits the reaction [Lipopolysaccharides results in increased secretion of IL23A protein]] (PMID 33049506)
- [sodium arsenate co-treated with sodium arsenite co-treated with monomethylarsonic acid co-treated with Cacodylic Acid] results in increased expression of IL27RA mRNA (PMID 34876320)
- [sodium arsenate co-treated with sodium arsenite co-treated with monomethylarsonic acid co-treated with Cacodylic Acid] results in increased expression of IL36B mRNA (PMID 34876320)
- Curcumin inhibits the reaction [[sodium arsenite results in increased abundance of Arsenic] which results in increased expression of IL4 mRNA] (PMID 39750044)
- Cyclosporine affects the reaction [sodium arsenite affects the expression of IL4 mRNA] (PMID 36557995)
- Selenomethionine inhibits the reaction [sodium arsenite results in decreased secretion of IL4 protein] (PMID 24218229)
- [sodium arsenite results in increased abundance of Arsenic] which results in decreased expression of IL4 mRNA (PMID 30889423, 33148380)
- [sodium arsenite results in increased abundance of Arsenic] which results in increased expression of IL4 mRNA (PMID 39750044)
- [sodium arsenate co-treated with sodium arsenite co-treated with monomethylarsonic acid co-treated with Cacodylic Acid] results in increased expression of IL5RA mRNA (PMID 34876320)
- 2-methyl-2H-pyrazole-3-carboxylic acid (2-methyl-4-o-tolylazophenyl)amide promotes the reaction [sodium arsenite promotes the reaction [deoxynivalenol results in increased expression of IL6 mRNA]] (PMID 35381244)
- 6-formylindolo(3,2-b)carbazole inhibits the reaction [sodium arsenite promotes the reaction [deoxynivalenol results in increased expression of IL6 mRNA]] (PMID 35381244)
- Chlorogenic Acid inhibits the reaction [sodium arsenite results in increased expression of IL6 protein] (PMID 33242462)
- Curcumin inhibits the reaction [sodium arsenite affects the expression of IL6 mRNA] (PMID 34272803)
- Cyclosporine affects the reaction [sodium arsenite affects the expression of IL6 mRNA] (PMID 36557995)
- epigallocatechin gallate inhibits the reaction [sodium arsenite results in increased expression of IL6 protein] (PMID 28365685)
- gingerol inhibits the reaction [sodium arsenite results in increased expression of IL6 mRNA] (PMID 22285432)
- Gur inhibits the reaction [sodium arsenite results in increased expression of IL6 protein] (PMID 19874834)
- IL6 protein affects the reaction [sodium arsenite results in increased expression of MAP1LC3A protein modified form] (PMID 20008137)
- IL6 protein affects the reaction [sodium arsenite results in increased phosphorylation of MAPK1 protein] (PMID 20008137)
- IL6 protein affects the reaction [sodium arsenite results in increased phosphorylation of MAPK3 protein] (PMID 20008137)
- IL6 protein affects the reaction [sodium arsenite results in increased phosphorylation of STAT3 protein] (PMID 20008137)
- IL6 protein results in decreased susceptibility to sodium arsenite (PMID 23143138)
- [IL6 protein results in increased activity of STAT3 protein] which results in decreased susceptibility to sodium arsenite (PMID 23143138)
- Melatonin inhibits the reaction [sodium arsenite results in increased expression of IL6 protein] (PMID 29763682)
- Minocycline inhibits the reaction [[sodium arsenite results in increased abundance of Arsenic] which results in increased secretion of IL6 protein] (PMID 35351628)
- MIR129 mRNA affects the reaction [[sodium arsenite results in increased abundance of Arsenic] which results in increased secretion of IL6 protein] (PMID 34952004)
- SEMA4A protein promotes the reaction [sodium arsenite results in increased expression of IL6 protein] (PMID 33290778)
- [sodium arsenite co-treated with Cadmium Chloride co-treated with lead nitrate co-treated with Mercuric Chloride co-treated with chromium trioxide co-treated with chromium trioxide co-treated with manganese chloride co-treated with ferric chloride] results in increased expression of IL6 protein (PMID 39414706)
- sodium arsenite inhibits the reaction [Lipopolysaccharides results in increased expression of IL6 mRNA] (PMID 16243048)
- sodium arsenite inhibits the reaction [Lipopolysaccharides results in increased secretion of IL6 protein] (PMID 16243048)
- sodium arsenite inhibits the reaction [Poly I-C results in increased expression of IL6 mRNA] (PMID 30726814)
- sodium arsenite promotes the reaction [deoxynivalenol results in increased expression of IL6 mRNA] (PMID 35381244)
- sodium arsenite promotes the reaction [Lipopolysaccharides results in increased expression of IL6 mRNA] (PMID 30635848)
- [sodium arsenite results in increased abundance of Arsenic] inhibits the reaction [Lipopolysaccharides results in increased expression of IL6 mRNA] (PMID 33049506)
- [sodium arsenite results in increased abundance of Arsenic] which results in increased expression of IL6 mRNA (PMID 35777461)
- [sodium arsenite results in increased abundance of Arsenic] which results in increased secretion of IL6 protein (PMID 34952004, 35351628, 35777461)
- zinc protoporphyrin inhibits the reaction [[sodium arsenite results in increased abundance of Arsenic] inhibits the reaction [Lipopolysaccharides results in increased expression of IL6 mRNA]] (PMID 33049506)
- zinc protoporphyrin inhibits the reaction [[sodium arsenite results in increased abundance of Arsenic] inhibits the reaction [Lipopolysaccharides results in increased secretion of IL6 protein]] (PMID 33049506)
- sodium arsenite inhibits the reaction [IL7 protein results in increased phosphorylation of JAK3 protein] (PMID 26921788)
- [sodium arsenate co-treated with sodium arsenite co-treated with monomethylarsonic acid co-treated with Cacodylic Acid] results in increased expression of IL7R mRNA (PMID 34876320)
- [sodium arsenate co-treated with sodium arsenite co-treated with monomethylarsonic acid co-treated with Cacodylic Acid] results in increased expression of IL9R mRNA (PMID 34876320)
- [sodium arsenite results in increased abundance of Arsenic] which results in decreased expression of IMPA2 mRNA (PMID 32045263)
- salvin inhibits the reaction [sodium arsenite results in increased expression of INHBE mRNA] (PMID 35202923)
- sodium arsenite promotes the reaction [Diethylstilbestrol results in increased expression of INMT mRNA] (PMID 19665456)
- gingerol inhibits the reaction [sodium arsenite results in decreased expression of INS1 protein] (PMID 22285432)
- gingerol inhibits the reaction [sodium arsenite results in decreased secretion of INS1 protein] (PMID 22285432)
- LEPR gene mutant form inhibits the reaction [sodium arsenite results in increased secretion of INS1 protein] (PMID 25367288)
- Palmitic Acid inhibits the reaction [[sodium arsenite co-treated with 1-Methyl-3-isobutylxanthine co-treated with Dexamethasone co-treated with INS1 protein] results in decreased expression of TFAP2B mRNA] (PMID 34968464)
- Palmitic Acid promotes the reaction [[sodium arsenite co-treated with 1-Methyl-3-isobutylxanthine co-treated with Dexamethasone co-treated with INS1 protein] results in decreased expression of SIRT1 mRNA] (PMID 34968464)
- SIRT3 protein inhibits the reaction [sodium arsenite inhibits the reaction [INS1 protein results in increased uptake of Glucose]] (PMID 25979314)
- SOD2 protein inhibits the reaction [sodium arsenite inhibits the reaction [INS1 protein results in increased uptake of Glucose]] (PMID 25979314)
- [sodium arsenite co-treated with 1-Methyl-3-isobutylxanthine co-treated with Dexamethasone co-treated with INS1 protein] results in decreased expression of LEP mRNA (PMID 34968464)
- [sodium arsenite co-treated with 1-Methyl-3-isobutylxanthine co-treated with Dexamethasone co-treated with INS1 protein] results in decreased expression of NFYC mRNA (PMID 34968464)
- [sodium arsenite co-treated with 1-Methyl-3-isobutylxanthine co-treated with Dexamethasone co-treated with INS1 protein] results in decreased expression of PPARG mRNA (PMID 34968464)
- [sodium arsenite co-treated with 1-Methyl-3-isobutylxanthine co-treated with Dexamethasone co-treated with INS1 protein] results in decreased expression of SIRT1 mRNA (PMID 34968464)
- [sodium arsenite co-treated with 1-Methyl-3-isobutylxanthine co-treated with Dexamethasone co-treated with INS1 protein] results in decreased expression of SREBF1 mRNA (PMID 34968464)
- [sodium arsenite co-treated with 1-Methyl-3-isobutylxanthine co-treated with Dexamethasone co-treated with INS1 protein] results in decreased expression of TFAP2B mRNA (PMID 34968464)
- [sodium arsenite co-treated with 1-Methyl-3-isobutylxanthine co-treated with Dexamethasone co-treated with INS1 protein] results in decreased secretion of LEP protein (PMID 34968464)
- [sodium arsenite co-treated with Dietary Fats] results in decreased secretion of INS1 protein (PMID 30097599)
- [sodium arsenite co-treated with Palmitic Acid co-treated with 1-Methyl-3-isobutylxanthine co-treated with Dexamethasone co-treated with INS1 protein] results in decreased expression of and results in decreased secretion of LEP protein (PMID 34968464)
- [sodium arsenite co-treated with Palmitic Acid co-treated with 1-Methyl-3-isobutylxanthine co-treated with Dexamethasone co-treated with INS1 protein] results in decreased expression of LEP mRNA (PMID 34968464)
- [sodium arsenite co-treated with Palmitic Acid co-treated with 1-Methyl-3-isobutylxanthine co-treated with Dexamethasone co-treated with INS1 protein] results in decreased expression of NFYC mRNA (PMID 34968464)
- [sodium arsenite co-treated with Palmitic Acid co-treated with 1-Methyl-3-isobutylxanthine co-treated with Dexamethasone co-treated with INS1 protein] results in decreased expression of PPARG mRNA (PMID 34968464)
- sodium arsenite inhibits the reaction [[Dexamethasone co-treated with 1-Methyl-3-isobutylxanthine co-treated with INS1 protein] results in increased expression of PPARG mRNA] (PMID 23152186)
- sodium arsenite inhibits the reaction [Dietary Fats results in increased secretion of INS1 protein] (PMID 28283972)
- sodium arsenite inhibits the reaction [Glucose results in increased secretion of INS1 protein] (PMID 29905828, 30562058)
- sodium arsenite inhibits the reaction [[INS1 protein co-treated with Dexamethasone] results in increased expression of PPARG mRNA] (PMID 11812925)
- sodium arsenite inhibits the reaction [INS1 protein results in increased uptake of Glucose] (PMID 25979314)
- sodium arsenite inhibits the reaction [Streptozocin results in decreased expression of INS1 protein] (PMID 39675543)
- sodium arsenite promotes the reaction [Dietary Fats results in decreased secretion of INS1 protein] (PMID 29755549)
- sodium arsenite promotes the reaction [INS1 protein results in decreased chemical synthesis of Glucose] (PMID 31170414)
- sodium arsenite promotes the reaction [[Palmitic Acid co-treated with 1-Methyl-3-isobutylxanthine co-treated with Dexamethasone co-treated with INS1 protein] results in decreased expression of LEP mRNA] (PMID 34968464)
- sodium arsenite promotes the reaction [[Palmitic Acid co-treated with 1-Methyl-3-isobutylxanthine co-treated with Dexamethasone co-treated with INS1 protein] results in decreased expression of SIRT1 mRNA] (PMID 34968464)
